Pathway figure: A convergent model for the canonical (Wnt/Beta-catenin) and non-canonical (Wnt/Ca2+) Wnt signaling, in mammalian cell lines (only the cell membrane and the nucleus shown in the schematic for clarity)
Paper: Activation of Intracellular Calcium by Multiple Wnt Ligands and Translocation of β-Catenin into the Nucleus. Christopher Thrasivoulou, et al. J Biol Chem. 2013 Dec 13;288(50):35651-35659. PMC3861617, F8

Caption: A convergent model for the canonical (Wnt/β-catenin) and non-canonical (Wnt/Ca2+) Wnt signaling, in mammalian cell lines (only the cell membrane and the nucleus shown in the schematic for clarity). Proposed steps of Wnt signaling in mammalian cells are as follows: binding of Wnts (3A, 4, 5A, 7, 9B, and 10B) (1) results in the activation of intracellular calcium stores (2) that increase in the intracellular concentration of free store-operated calcium ((3) – and supplemental Movies). The increase in free calcium depolarizes the cell membrane (supplemental Movies) and as calcium enters the nucleus (4), the NE is depolarized ( and supplemental Movies); the calculated diffusion constants for the activation of bound to free intracellular calcium is 0.21 μm/s, and time constants for steps 1 to 4 are likely to be in milliseconds. We have shown, previously, that activation of Wnt/Ca2+pathway by Wnt5A increases (5) Ca2+/calmodulin-dependent kinase (CamKII) activity to induce cytoskeletal modulation in prostate cancer cells (). It is well established by previous studies (see Ref. for a review) that activation of Wnt signaling (6) desequesters the caged β-catenin (β-cat) that is phosphorylated (P) and ubiquitinated (UUU) prior to degradation in proteasomes, gray square) in the cytosol. The desequestered β-catenin (7) translocation is facilitated across the NE (), which is now depolarized (8) and has increased nucleoplasmic calcium (9). β-Catenin is now co-localized in the nucleus ( and ) where it is known to bind to LEF/TCF proteins to initiate gene transcription. For simplification, many other proteins involved in Wnt signaling are not shown and multiple other pathways such as Wnt/PCP pathways are not included in the illustration. The steps for which evidence is given in the manuscript are shown with arrows shaded purple. See supplemental Movie SM16 for an animated version of the proposed model.
